Ortholog: tetrahydromethanopterin S-methyltransferase subunit G
KEGG ortholog K00583
Symbol: mtrG
EC: 7.2.1.4

Reactions catalysed:
* 5-Methyl-5,6,7,8-tetrahydromethanopterin + Coenzyme M + 2 Sodium cation(side 1) <=> 5,6,7,8-Tetrahydromethanopterin + 2-(Methylthio)ethanesulfonate + 2 Sodium cation(side 2) (R04347)
* 5-Methyl-H4SPT + Coenzyme M + 2 Sodium cation(side 1) <=> Tetrahydrosarcinapterin + 2-(Methylthio)ethanesulfonate + 2 Sodium cation(side 2) (R12291)

Pathways:
* Methane metabolism (map00680)
* Metabolic pathways (map01100)
* Microbial metabolism in diverse environments (map01120)
* Carbon metabolism (map01200)

Modules:
* Methanogenesis, acetate => methane (M00357)
* Methanogenesis, CO2 => methane (M00567)

Functional classification:
* Enzymes > 7. Translocases > 7.2  Catalysing the translocation of inorganic cations > 7.2.1  Linked to oxidoreductase reactions > 7.2.1.4  tetrahydromethanopterin S-methyltransferase

Cross-references:
* COG: COG4064
* GO: 0030269

References:
* Hippler B and Thauer RK. The energy conserving methyltetrahydromethanopterin:coenzyme M methyltransferase complex from methanogenic archaea: function of the subunit MtrH. FEBS Lett 449:165-8 (1999) doi:10.1016/s0014-5793(99)00429-9
* Welander PV and Metcalf WW. Loss of the mtr operon in Methanosarcina blocks growth on methanol, but not methanogenesis, and reveals an unknown methanogenic pathway. Proc Natl Acad Sci U S A 102:10664-9 (2005) doi:10.1073/pnas.0502623102
